Indapamide
Mus musculus, Comparative Toxicogenomics Database, MeSH D007190

Effects on cell and tissue processes:
- Indapamide inhibits the reaction [[9-cis-retinal results in increased cellular response to high light intensity] which results in increased cell death], in Photoreceptor Cells, Cell Line (PMID 24519941)
